MNXR95899: Hydroxyprogesterone transport

Reaction: (20S)-hydroxypregn-4-en-3-one [side 1] = (20S)-hydroxypregn-4-en-3-one [side 2]
Mass and charge balanced. Transport between compartments.
Compounds:
- (20S)-hydroxypregn-4-en-3-one (MNXM1368190; chebi:28453), C21H32O2, charge 0, SMILES C[C@H](O)[C@H]1CC[C@H]2[C@@H]3CCC4=CC(=O)CC[C@]4(C)[C@H]3CC[C@]12C

The same reaction in each source database:
- BiGG APRGSTRNte (Hydroxyprogesterone transport): 20alpha-Hydroxyprogesterone [cytosol] = 20alpha-Hydroxyprogesterone [extracellular]
- BiGG EX_aprgstrn_e (20alpha-Hydroxyprogesterone exchange): 20alpha-Hydroxyprogesterone [model boundary] = 20alpha-Hydroxyprogesterone [extracellular]
- VMH HMR_7977: (20S)-20-hydroxypregn-4-en-3-one [cytosol] => (20S)-20-hydroxypregn-4-en-3-one [extracellular]
